# cinchonidinone:NADPH oxidoreductase
KEGG reaction R08563

Equation
Cinchonidinone + NADPH + H+ <=> Cinchonidine + NADP+

Compounds
- NADPH (C00005, C21H30N7O17P3)
- NADP+ (C00006, C21H29N7O17P3)
- H+ (C00080, H)
- Cinchonidine (C11379, C19H22N2O)
- Cinchonidinone (C16846, C19H20N2O)

Substrate-product pairs
- NADPH / NADP+ (RC00001)
- Cinchonidine / Cinchonidinone (RC02145)

Comment
- unclear reaction
- possibly catalyzed by Cinchoninone:NADPH oxidoreductase (see R08492 and R08561)
